G1/S-specific cyclin CLN2 (CLN2, YPL256C, UniProt P20438)

Organism: Saccharomyces cerevisiae S288C
General function: regulation of cyclin-dependent protein serine/threonine kinase activity
Specific function: Essential for the control of the cell cycle at the G1/S (start) transition. Interacts with the CDC28 protein kinase to form MPF.

Pathways:
Stress-activated signalling pathways: pheromone stress test 1 (PW012843)

Gene Ontology:
Function: cyclin-dependent protein kinase holoenzyme complex; cytoplasm; cell division; cyclin-dependent protein serine/threonine kinase regulator activity; regulation of cyclin-dependent protein serine/threonine kinase activity; re-entry into mitotic cell cycle after pheromone arrest; nucleus